Organism: Bos taurus

Pathways
Cardiolipin Biosynthesis CL(18:2(9Z,12Z)/20:4(5Z,8Z,11Z,14Z)/22:6(4Z,7Z,10Z,13Z,16Z,19Z)/18:2(9Z,12Z)) (SMP0079672); Cardiolipin Biosynthesis CL(18:2(9Z,12Z)/20:4(5Z,8Z,11Z,14Z)/22:6(4Z,7Z,10Z,13Z,16Z,19Z)/20:4(5Z,8Z,11Z,14Z)) (SMP0079673); Cardiolipin Biosynthesis CL(18:2(9Z,12Z)/20:4(5Z,8Z,11Z,14Z)/22:6(4Z,7Z,10Z,13Z,16Z,19Z)/22:6(4Z,7Z,10Z,13Z,16Z,19Z)) (SMP0079674); Cardiolipin Biosynthesis CL(18:2(9Z,12Z)/20:4(8Z,11Z,14Z,17Z)/20:4(8Z,11Z,14Z,17Z)/20:4(8Z,11Z,14Z,17Z)) (SMP0079675); Cardiolipin Biosynthesis CL(18:2(9Z,12Z)/22:5(4Z,7Z,10Z,13Z,16Z)/18:2(9Z,12Z)/22:5(4Z,7Z,10Z,13Z,16Z)) (SMP0079676); Cardiolipin Biosynthesis CL(18:2(9Z,12Z)/22:5(4Z,7Z,10Z,13Z,16Z)/18:2(9Z,12Z)/22:5(7Z,10Z,13Z,16Z,19Z)) (SMP0079677); Cardiolipin Biosynthesis CL(18:2(9Z,12Z)/22:5(4Z,7Z,10Z,13Z,16Z)/18:2(9Z,12Z)/22:6(4Z,7Z,10Z,13Z,16Z,19Z)) (SMP0079678); Cardiolipin Biosynthesis CL(18:2(9Z,12Z)/22:5(4Z,7Z,10Z,13Z,16Z)/20:4(5Z,8Z,11Z,14Z)/18:2(9Z,12Z)) (SMP0079679); Cardiolipin Biosynthesis CL(18:2(9Z,12Z)/22:5(4Z,7Z,10Z,13Z,16Z)/20:4(5Z,8Z,11Z,14Z)/20:4(5Z,8Z,11Z,14Z)) (SMP0079680); Cardiolipin Biosynthesis CL(18:2(9Z,12Z)/22:5(4Z,7Z,10Z,13Z,16Z)/20:4(5Z,8Z,11Z,14Z)/22:5(4Z,7Z,10Z,13Z,16Z)) (SMP0079681); Cardiolipin Biosynthesis CL(18:2(9Z,12Z)/22:5(4Z,7Z,10Z,13Z,16Z)/20:4(5Z,8Z,11Z,14Z)/22:5(7Z,10Z,13Z,16Z,19Z)) (SMP0079682); Cardiolipin Biosynthesis CL(18:2(9Z,12Z)/22:5(4Z,7Z,10Z,13Z,16Z)/22:5(4Z,7Z,10Z,13Z,16Z)/16:0) (SMP0079683); Cardiolipin Biosynthesis CL(18:2(9Z,12Z)/22:5(4Z,7Z,10Z,13Z,16Z)/22:5(4Z,7Z,10Z,13Z,16Z)/16:1(9Z)) (SMP0079684); Cardiolipin Biosynthesis CL(18:2(9Z,12Z)/22:5(4Z,7Z,10Z,13Z,16Z)/22:5(4Z,7Z,10Z,13Z,16Z)/18:0) (SMP0079685); Cardiolipin Biosynthesis CL(18:2(9Z,12Z)/22:5(4Z,7Z,10Z,13Z,16Z)/22:5(4Z,7Z,10Z,13Z,16Z)/18:1(11Z)) (SMP0079686); Cardiolipin Biosynthesis CL(18:2(9Z,12Z)/22:5(4Z,7Z,10Z,13Z,16Z)/22:5(4Z,7Z,10Z,13Z,16Z)/18:1(9Z)) (SMP0079687); Cardiolipin Biosynthesis CL(18:2(9Z,12Z)/22:5(4Z,7Z,10Z,13Z,16Z)/22:5(4Z,7Z,10Z,13Z,16Z)/18:2(9Z,12Z)) (SMP0079688); Cardiolipin Biosynthesis CL(18:2(9Z,12Z)/22:5(4Z,7Z,10Z,13Z,16Z)/22:5(4Z,7Z,10Z,13Z,16Z)/20:4(5Z,8Z,11Z,14Z)) (SMP0079689); Cardiolipin Biosynthesis CL(18:2(9Z,12Z)/22:5(4Z,7Z,10Z,13Z,16Z)/22:5(4Z,7Z,10Z,13Z,16Z)/22:5(4Z,7Z,10Z,13Z,16Z)) (SMP0079690); Cardiolipin Biosynthesis CL(18:2(9Z,12Z)/22:5(4Z,7Z,10Z,13Z,16Z)/22:5(4Z,7Z,10Z,13Z,16Z)/22:5(7Z,10Z,13Z,16Z,19Z)) (SMP0079691); Cardiolipin Biosynthesis CL(18:2(9Z,12Z)/22:5(4Z,7Z,10Z,13Z,16Z)/22:5(4Z,7Z,10Z,13Z,16Z)/22:6(4Z,7Z,10Z,13Z,16Z,19Z)) (SMP0079692); Cardiolipin Biosynthesis CL(18:2(9Z,12Z)/22:5(4Z,7Z,10Z,13Z,16Z)/22:5(7Z,10Z,13Z,16Z,19Z)/16:0) (SMP0079693); Cardiolipin Biosynthesis CL(18:2(9Z,12Z)/22:5(4Z,7Z,10Z,13Z,16Z)/22:5(7Z,10Z,13Z,16Z,19Z)/16:1(9Z)) (SMP0079694); Cardiolipin Biosynthesis CL(18:2(9Z,12Z)/22:5(4Z,7Z,10Z,13Z,16Z)/22:5(7Z,10Z,13Z,16Z,19Z)/18:0) (SMP0079695); Cardiolipin Biosynthesis CL(18:2(9Z,12Z)/22:5(4Z,7Z,10Z,13Z,16Z)/22:5(7Z,10Z,13Z,16Z,19Z)/18:1(11Z)) (SMP0079696); Cardiolipin Biosynthesis CL(18:2(9Z,12Z)/22:5(4Z,7Z,10Z,13Z,16Z)/22:5(7Z,10Z,13Z,16Z,19Z)/18:1(9Z)) (SMP0079697); Cardiolipin Biosynthesis CL(18:2(9Z,12Z)/22:5(4Z,7Z,10Z,13Z,16Z)/22:5(7Z,10Z,13Z,16Z,19Z)/18:2(9Z,12Z)) (SMP0079698); Cardiolipin Biosynthesis CL(18:2(9Z,12Z)/22:5(4Z,7Z,10Z,13Z,16Z)/22:5(7Z,10Z,13Z,16Z,19Z)/20:4(5Z,8Z,11Z,14Z)) (SMP0079699); Cardiolipin Biosynthesis CL(18:2(9Z,12Z)/22:5(4Z,7Z,10Z,13Z,16Z)/22:5(7Z,10Z,13Z,16Z,19Z)/22:5(4Z,7Z,10Z,13Z,16Z)) (SMP0079700); Cardiolipin Biosynthesis CL(18:2(9Z,12Z)/22:5(4Z,7Z,10Z,13Z,16Z)/22:5(7Z,10Z,13Z,16Z,19Z)/22:5(7Z,10Z,13Z,16Z,19Z)) (SMP0079701); Cardiolipin Biosynthesis CL(18:2(9Z,12Z)/22:5(4Z,7Z,10Z,13Z,16Z)/22:5(7Z,10Z,13Z,16Z,19Z)/22:6(4Z,7Z,10Z,13Z,16Z,19Z)) (SMP0079702); Cardiolipin Biosynthesis CL(18:2(9Z,12Z)/22:5(4Z,7Z,10Z,13Z,16Z)/22:6(4Z,7Z,10Z,13Z,16Z,19Z)/18:2(9Z,12Z)) (SMP0079703); Cardiolipin Biosynthesis CL(18:2(9Z,12Z)/22:5(4Z,7Z,10Z,13Z,16Z)/22:6(4Z,7Z,10Z,13Z,16Z,19Z)/22:5(4Z,7Z,10Z,13Z,16Z)) (SMP0079704); Cardiolipin Biosynthesis CL(18:2(9Z,12Z)/22:5(4Z,7Z,10Z,13Z,16Z)/22:6(4Z,7Z,10Z,13Z,16Z,19Z)/22:5(7Z,10Z,13Z,16Z,19Z)) (SMP0079705); Cardiolipin Biosynthesis CL(18:2(9Z,12Z)/22:5(4Z,7Z,10Z,13Z,16Z)/22:6(4Z,7Z,10Z,13Z,16Z,19Z)/22:6(4Z,7Z,10Z,13Z,16Z,19Z)) (SMP0079706); Cardiolipin Biosynthesis CL(18:2(9Z,12Z)/22:5(7Z,10Z,13Z,16Z,19Z)/18:2(9Z,12Z)/22:5(7Z,10Z,13Z,16Z,19Z)) (SMP0079707); Cardiolipin Biosynthesis CL(18:2(9Z,12Z)/22:5(7Z,10Z,13Z,16Z,19Z)/18:2(9Z,12Z)/22:6(4Z,7Z,10Z,13Z,16Z,19Z)) (SMP0079708); Cardiolipin Biosynthesis CL(18:2(9Z,12Z)/22:5(7Z,10Z,13Z,16Z,19Z)/20:4(5Z,8Z,11Z,14Z)/18:2(9Z,12Z)) (SMP0079709); Cardiolipin Biosynthesis CL(18:2(9Z,12Z)/22:5(7Z,10Z,13Z,16Z,19Z)/20:4(5Z,8Z,11Z,14Z)/20:4(5Z,8Z,11Z,14Z)) (SMP0079710); Cardiolipin Biosynthesis CL(18:2(9Z,12Z)/22:5(7Z,10Z,13Z,16Z,19Z)/20:4(5Z,8Z,11Z,14Z)/22:5(4Z,7Z,10Z,13Z,16Z)) (SMP0079711); Cardiolipin Biosynthesis CL(18:2(9Z,12Z)/22:5(7Z,10Z,13Z,16Z,19Z)/20:4(5Z,8Z,11Z,14Z)/22:5(7Z,10Z,13Z,16Z,19Z)) (SMP0079712); Cardiolipin Biosynthesis CL(18:2(9Z,12Z)/22:5(7Z,10Z,13Z,16Z,19Z)/22:5(4Z,7Z,10Z,13Z,16Z)/16:0) (SMP0079713); Cardiolipin Biosynthesis CL(18:2(9Z,12Z)/22:5(7Z,10Z,13Z,16Z,19Z)/22:5(4Z,7Z,10Z,13Z,16Z)/16:1(9Z)) (SMP0079714); Cardiolipin Biosynthesis CL(18:2(9Z,12Z)/22:5(7Z,10Z,13Z,16Z,19Z)/22:5(4Z,7Z,10Z,13Z,16Z)/18:0) (SMP0079715); Cardiolipin Biosynthesis CL(18:2(9Z,12Z)/22:5(7Z,10Z,13Z,16Z,19Z)/22:5(4Z,7Z,10Z,13Z,16Z)/18:1(11Z)) (SMP0079716); Cardiolipin Biosynthesis CL(18:2(9Z,12Z)/22:5(7Z,10Z,13Z,16Z,19Z)/22:5(4Z,7Z,10Z,13Z,16Z)/18:1(9Z)) (SMP0079717); Cardiolipin Biosynthesis CL(18:2(9Z,12Z)/22:5(7Z,10Z,13Z,16Z,19Z)/22:5(4Z,7Z,10Z,13Z,16Z)/18:2(9Z,12Z)) (SMP0079718); Cardiolipin Biosynthesis CL(18:2(9Z,12Z)/22:5(7Z,10Z,13Z,16Z,19Z)/22:5(4Z,7Z,10Z,13Z,16Z)/20:4(5Z,8Z,11Z,14Z)) (SMP0079719); Cardiolipin Biosynthesis CL(18:2(9Z,12Z)/22:5(7Z,10Z,13Z,16Z,19Z)/22:5(4Z,7Z,10Z,13Z,16Z)/22:5(4Z,7Z,10Z,13Z,16Z)) (SMP0079720); Cardiolipin Biosynthesis CL(18:2(9Z,12Z)/22:5(7Z,10Z,13Z,16Z,19Z)/22:5(4Z,7Z,10Z,13Z,16Z)/22:5(7Z,10Z,13Z,16Z,19Z)) (SMP0079721); Cardiolipin Biosynthesis CL(18:2(9Z,12Z)/22:5(7Z,10Z,13Z,16Z,19Z)/22:5(4Z,7Z,10Z,13Z,16Z)/22:6(4Z,7Z,10Z,13Z,16Z,19Z)) (SMP0079722); Cardiolipin Biosynthesis CL(18:2(9Z,12Z)/22:5(7Z,10Z,13Z,16Z,19Z)/22:5(7Z,10Z,13Z,16Z,19Z)/16:0) (SMP0079723); Cardiolipin Biosynthesis CL(18:2(9Z,12Z)/22:5(7Z,10Z,13Z,16Z,19Z)/22:5(7Z,10Z,13Z,16Z,19Z)/16:1(9Z)) (SMP0079724); Cardiolipin Biosynthesis CL(18:2(9Z,12Z)/22:5(7Z,10Z,13Z,16Z,19Z)/22:5(7Z,10Z,13Z,16Z,19Z)/18:0) (SMP0079725); Cardiolipin Biosynthesis CL(18:2(9Z,12Z)/22:5(7Z,10Z,13Z,16Z,19Z)/22:5(7Z,10Z,13Z,16Z,19Z)/18:1(11Z)) (SMP0079726); Cardiolipin Biosynthesis CL(18:2(9Z,12Z)/22:5(7Z,10Z,13Z,16Z,19Z)/22:5(7Z,10Z,13Z,16Z,19Z)/18:1(9Z)) (SMP0079727); Cardiolipin Biosynthesis CL(18:2(9Z,12Z)/22:5(7Z,10Z,13Z,16Z,19Z)/22:5(7Z,10Z,13Z,16Z,19Z)/18:2(9Z,12Z)) (SMP0079728); Cardiolipin Biosynthesis CL(18:2(9Z,12Z)/22:5(7Z,10Z,13Z,16Z,19Z)/22:5(7Z,10Z,13Z,16Z,19Z)/20:4(5Z,8Z,11Z,14Z)) (SMP0079729); Cardiolipin Biosynthesis CL(18:2(9Z,12Z)/22:5(7Z,10Z,13Z,16Z,19Z)/22:5(7Z,10Z,13Z,16Z,19Z)/22:5(4Z,7Z,10Z,13Z,16Z)) (SMP0079730); Cardiolipin Biosynthesis CL(18:2(9Z,12Z)/22:5(7Z,10Z,13Z,16Z,19Z)/22:5(7Z,10Z,13Z,16Z,19Z)/22:5(7Z,10Z,13Z,16Z,19Z)) (SMP0079731); Cardiolipin Biosynthesis CL(18:2(9Z,12Z)/22:5(7Z,10Z,13Z,16Z,19Z)/22:5(7Z,10Z,13Z,16Z,19Z)/22:6(4Z,7Z,10Z,13Z,16Z,19Z)) (SMP0079732); Cardiolipin Biosynthesis CL(18:2(9Z,12Z)/22:5(7Z,10Z,13Z,16Z,19Z)/22:6(4Z,7Z,10Z,13Z,16Z,19Z)/18:2(9Z,12Z)) (SMP0079733); Cardiolipin Biosynthesis CL(18:2(9Z,12Z)/22:5(7Z,10Z,13Z,16Z,19Z)/22:6(4Z,7Z,10Z,13Z,16Z,19Z)/22:5(4Z,7Z,10Z,13Z,16Z)) (SMP0079734); Cardiolipin Biosynthesis CL(18:2(9Z,12Z)/22:5(7Z,10Z,13Z,16Z,19Z)/22:6(4Z,7Z,10Z,13Z,16Z,19Z)/22:5(7Z,10Z,13Z,16Z,19Z)) (SMP0079735); Cardiolipin Biosynthesis CL(18:2(9Z,12Z)/22:5(7Z,10Z,13Z,16Z,19Z)/22:6(4Z,7Z,10Z,13Z,16Z,19Z)/22:6(4Z,7Z,10Z,13Z,16Z,19Z)) (SMP0079736); Cardiolipin Biosynthesis CL(18:2(9Z,12Z)/22:6(4Z,7Z,10Z,13Z,16Z,19Z)/18:2(9Z,12Z)/22:6(4Z,7Z,10Z,13Z,16Z,19Z)) (SMP0079737); Cardiolipin Biosynthesis CL(18:2(9Z,12Z)/22:6(4Z,7Z,10Z,13Z,16Z,19Z)/20:4(5Z,8Z,11Z,14Z)/18:2(9Z,12Z)) (SMP0079738); Cardiolipin Biosynthesis CL(18:2(9Z,12Z)/22:6(4Z,7Z,10Z,13Z,16Z,19Z)/20:4(5Z,8Z,11Z,14Z)/20:4(5Z,8Z,11Z,14Z)) (SMP0079739); Cardiolipin Biosynthesis CL(18:2(9Z,12Z)/22:6(4Z,7Z,10Z,13Z,16Z,19Z)/20:4(5Z,8Z,11Z,14Z)/22:6(4Z,7Z,10Z,13Z,16Z,19Z)) (SMP0079740); Cardiolipin Biosynthesis CL(18:2(9Z,12Z)/22:6(4Z,7Z,10Z,13Z,16Z,19Z)/22:5(4Z,7Z,10Z,13Z,16Z)/18:2(9Z,12Z)) (SMP0079741); Cardiolipin Biosynthesis CL(18:2(9Z,12Z)/22:6(4Z,7Z,10Z,13Z,16Z,19Z)/22:5(4Z,7Z,10Z,13Z,16Z)/22:5(4Z,7Z,10Z,13Z,16Z)) (SMP0079742); Cardiolipin Biosynthesis CL(18:2(9Z,12Z)/22:6(4Z,7Z,10Z,13Z,16Z,19Z)/22:5(4Z,7Z,10Z,13Z,16Z)/22:5(7Z,10Z,13Z,16Z,19Z)) (SMP0079743); Cardiolipin Biosynthesis CL(18:2(9Z,12Z)/22:6(4Z,7Z,10Z,13Z,16Z,19Z)/22:5(4Z,7Z,10Z,13Z,16Z)/22:6(4Z,7Z,10Z,13Z,16Z,19Z)) (SMP0079744); Cardiolipin Biosynthesis CL(18:2(9Z,12Z)/22:6(4Z,7Z,10Z,13Z,16Z,19Z)/22:5(7Z,10Z,13Z,16Z,19Z)/18:2(9Z,12Z)) (SMP0079745); Cardiolipin Biosynthesis CL(18:2(9Z,12Z)/22:6(4Z,7Z,10Z,13Z,16Z,19Z)/22:5(7Z,10Z,13Z,16Z,19Z)/22:5(4Z,7Z,10Z,13Z,16Z)) (SMP0079746); Cardiolipin Biosynthesis CL(18:2(9Z,12Z)/22:6(4Z,7Z,10Z,13Z,16Z,19Z)/22:5(7Z,10Z,13Z,16Z,19Z)/22:5(7Z,10Z,13Z,16Z,19Z)) (SMP0079747); Cardiolipin Biosynthesis CL(18:2(9Z,12Z)/22:6(4Z,7Z,10Z,13Z,16Z,19Z)/22:5(7Z,10Z,13Z,16Z,19Z)/22:6(4Z,7Z,10Z,13Z,16Z,19Z)) (SMP0079748); Cardiolipin Biosynthesis CL(18:2(9Z,12Z)/22:6(4Z,7Z,10Z,13Z,16Z,19Z)/22:6(4Z,7Z,10Z,13Z,16Z,19Z)/16:0) (SMP0079749); Cardiolipin Biosynthesis CL(18:2(9Z,12Z)/22:6(4Z,7Z,10Z,13Z,16Z,19Z)/22:6(4Z,7Z,10Z,13Z,16Z,19Z)/16:1(9Z)) (SMP0079750); Cardiolipin Biosynthesis CL(18:2(9Z,12Z)/22:6(4Z,7Z,10Z,13Z,16Z,19Z)/22:6(4Z,7Z,10Z,13Z,16Z,19Z)/18:0) (SMP0079751); Cardiolipin Biosynthesis CL(18:2(9Z,12Z)/22:6(4Z,7Z,10Z,13Z,16Z,19Z)/22:6(4Z,7Z,10Z,13Z,16Z,19Z)/18:1(11Z)) (SMP0079752); Cardiolipin Biosynthesis CL(18:2(9Z,12Z)/22:6(4Z,7Z,10Z,13Z,16Z,19Z)/22:6(4Z,7Z,10Z,13Z,16Z,19Z)/18:1(9Z)) (SMP0079753); Cardiolipin Biosynthesis CL(18:2(9Z,12Z)/22:6(4Z,7Z,10Z,13Z,16Z,19Z)/22:6(4Z,7Z,10Z,13Z,16Z,19Z)/18:2(9Z,12Z)) (SMP0079754); Cardiolipin Biosynthesis CL(18:2(9Z,12Z)/22:6(4Z,7Z,10Z,13Z,16Z,19Z)/22:6(4Z,7Z,10Z,13Z,16Z,19Z)/20:4(5Z,8Z,11Z,14Z)) (SMP0079755); Cardiolipin Biosynthesis CL(18:2(9Z,12Z)/22:6(4Z,7Z,10Z,13Z,16Z,19Z)/22:6(4Z,7Z,10Z,13Z,16Z,19Z)/22:5(4Z,7Z,10Z,13Z,16Z)) (SMP0079756); Cardiolipin Biosynthesis CL(18:2(9Z,12Z)/22:6(4Z,7Z,10Z,13Z,16Z,19Z)/22:6(4Z,7Z,10Z,13Z,16Z,19Z)/22:5(7Z,10Z,13Z,16Z,19Z)) (SMP0079757); Cardiolipin Biosynthesis CL(18:2(9Z,12Z)/22:6(4Z,7Z,10Z,13Z,16Z,19Z)/22:6(4Z,7Z,10Z,13Z,16Z,19Z)/22:6(4Z,7Z,10Z,13Z,16Z,19Z)) (SMP0079758); Cardiolipin Biosynthesis CL(20:1(11Z)/18:2(9Z,12Z)/18:1(11Z)/18:1(11Z)) (SMP0079759); Cardiolipin Biosynthesis CL(20:1(11Z)/18:2(9Z,12Z)/18:1(11Z)/18:1(9Z)) (SMP0079760); Cardiolipin Biosynthesis CL(20:1(11Z)/18:2(9Z,12Z)/18:1(9Z)/18:1(11Z)) (SMP0079761); Cardiolipin Biosynthesis CL(20:1(11Z)/18:2(9Z,12Z)/18:1(9Z)/18:1(9Z)) (SMP0079762); Cardiolipin Biosynthesis CL(20:1(11Z)/18:2(9Z,12Z)/18:2(9Z,12Z)/18:1(11Z)) (SMP0079763); Cardiolipin Biosynthesis CL(20:1(11Z)/18:2(9Z,12Z)/18:2(9Z,12Z)/18:1(9Z)) (SMP0079764); Cardiolipin Biosynthesis CL(20:2(11Z,14Z)/18:2(9Z,12Z)/18:2(9Z,12Z)/18:1(11Z)) (SMP0079765); Cardiolipin Biosynthesis CL(20:2(11Z,14Z)/18:2(9Z,12Z)/18:2(9Z,12Z)/18:1(9Z)) (SMP0079766); Cardiolipin Biosynthesis CL(20:2(11Z,14Z)/18:2(9Z,12Z)/18:2(9Z,12Z)/18:2(9Z,12Z)) (SMP0079767); Cardiolipin Biosynthesis CL(20:3(5Z,8Z,11Z)/18:2(9Z,12Z)/18:2(9Z,12Z)/18:2(9Z,12Z)) (SMP0079768); Cardiolipin Biosynthesis CL(20:3(5Z,8Z,11Z)/20:3(5Z,8Z,11Z)/18:2(9Z,12Z)/18:2(9Z,12Z)) (SMP0079769); Cardiolipin Biosynthesis CL(20:3(5Z,8Z,11Z)/20:3(8Z,11Z,14Z)/18:2(9Z,12Z)/18:2(9Z,12Z)) (SMP0079770); Cardiolipin Biosynthesis CL(20:3(8Z,11Z,14Z)/18:2(9Z,12Z)/18:2(9Z,12Z)/18:2(9Z,12Z)) (SMP0079771); Cardiolipin Biosynthesis CL(20:3(8Z,11Z,14Z)/20:3(5Z,8Z,11Z)/18:2(9Z,12Z)/18:2(9Z,12Z)) (SMP0079772); Cardiolipin Biosynthesis CL(20:3(8Z,11Z,14Z)/20:3(8Z,11Z,14Z)/18:2(9Z,12Z)/18:2(9Z,12Z)) (SMP0079773); Cardiolipin Biosynthesis CL(20:4(5Z,8Z,11Z,14Z)/16:0/20:4(5Z,8Z,11Z,14Z)/16:0) (SMP0079774); Cardiolipin Biosynthesis CL(20:4(5Z,8Z,11Z,14Z)/16:0/20:4(5Z,8Z,11Z,14Z)/16:1(9Z)) (SMP0079775); Cardiolipin Biosynthesis CL(20:4(5Z,8Z,11Z,14Z)/16:0/20:4(5Z,8Z,11Z,14Z)/18:0) (SMP0079776); Cardiolipin Biosynthesis CL(20:4(5Z,8Z,11Z,14Z)/16:0/20:4(5Z,8Z,11Z,14Z)/18:1(11Z)) (SMP0079777); Cardiolipin Biosynthesis CL(20:4(5Z,8Z,11Z,14Z)/16:0/20:4(5Z,8Z,11Z,14Z)/18:1(9Z)) (SMP0079778); Cardiolipin Biosynthesis CL(20:4(5Z,8Z,11Z,14Z)/16:0/20:4(5Z,8Z,11Z,14Z)/18:2(9Z,12Z)) (SMP0079779); Cardiolipin Biosynthesis CL(20:4(5Z,8Z,11Z,14Z)/16:0/20:4(5Z,8Z,11Z,14Z)/20:4(5Z,8Z,11Z,14Z)) (SMP0079780); Cardiolipin Biosynthesis CL(20:4(5Z,8Z,11Z,14Z)/16:0/20:4(5Z,8Z,11Z,14Z)/22:5(4Z,7Z,10Z,13Z,16Z)) (SMP0079781); Cardiolipin Biosynthesis CL(20:4(5Z,8Z,11Z,14Z)/16:0/20:4(5Z,8Z,11Z,14Z)/22:5(7Z,10Z,13Z,16Z,19Z)) (SMP0079782); Cardiolipin Biosynthesis CL(20:4(5Z,8Z,11Z,14Z)/16:0/20:4(5Z,8Z,11Z,14Z)/22:6(4Z,7Z,10Z,13Z,16Z,19Z)) (SMP0079783); Cardiolipin Biosynthesis CL(20:4(5Z,8Z,11Z,14Z)/16:0/22:5(4Z,7Z,10Z,13Z,16Z)/16:0) (SMP0079784); Cardiolipin Biosynthesis CL(20:4(5Z,8Z,11Z,14Z)/16:0/22:5(4Z,7Z,10Z,13Z,16Z)/20:4(5Z,8Z,11Z,14Z)) (SMP0079785); Cardiolipin Biosynthesis CL(20:4(5Z,8Z,11Z,14Z)/16:0/22:5(4Z,7Z,10Z,13Z,16Z)/22:5(4Z,7Z,10Z,13Z,16Z)) (SMP0079786); Cardiolipin Biosynthesis CL(20:4(5Z,8Z,11Z,14Z)/16:0/22:5(4Z,7Z,10Z,13Z,16Z)/22:5(7Z,10Z,13Z,16Z,19Z)) (SMP0079787); Cardiolipin Biosynthesis CL(20:4(5Z,8Z,11Z,14Z)/16:0/22:5(7Z,10Z,13Z,16Z,19Z)/16:0) (SMP0079788); Cardiolipin Biosynthesis CL(20:4(5Z,8Z,11Z,14Z)/16:0/22:5(7Z,10Z,13Z,16Z,19Z)/20:4(5Z,8Z,11Z,14Z)) (SMP0079789); Cardiolipin Biosynthesis CL(20:4(5Z,8Z,11Z,14Z)/16:0/22:5(7Z,10Z,13Z,16Z,19Z)/22:5(4Z,7Z,10Z,13Z,16Z)) (SMP0079790); Cardiolipin Biosynthesis CL(20:4(5Z,8Z,11Z,14Z)/16:0/22:5(7Z,10Z,13Z,16Z,19Z)/22:5(7Z,10Z,13Z,16Z,19Z)) (SMP0079791); Cardiolipin Biosynthesis CL(20:4(5Z,8Z,11Z,14Z)/16:0/22:6(4Z,7Z,10Z,13Z,16Z,19Z)/16:0) (SMP0079792); Cardiolipin Biosynthesis CL(20:4(5Z,8Z,11Z,14Z)/16:0/22:6(4Z,7Z,10Z,13Z,16Z,19Z)/20:4(5Z,8Z,11Z,14Z)) (SMP0079793); Cardiolipin Biosynthesis CL(20:4(5Z,8Z,11Z,14Z)/16:0/22:6(4Z,7Z,10Z,13Z,16Z,19Z)/22:6(4Z,7Z,10Z,13Z,16Z,19Z)) (SMP0079794); Cardiolipin Biosynthesis CL(20:4(5Z,8Z,11Z,14Z)/16:1(9Z)/20:4(5Z,8Z,11Z,14Z)/16:1(9Z)) (SMP0079795); Cardiolipin Biosynthesis CL(20:4(5Z,8Z,11Z,14Z)/16:1(9Z)/20:4(5Z,8Z,11Z,14Z)/18:1(11Z)) (SMP0079796); Cardiolipin Biosynthesis CL(20:4(5Z,8Z,11Z,14Z)/16:1(9Z)/20:4(5Z,8Z,11Z,14Z)/18:1(9Z)) (SMP0079797); Cardiolipin Biosynthesis CL(20:4(5Z,8Z,11Z,14Z)/16:1(9Z)/20:4(5Z,8Z,11Z,14Z)/18:2(9Z,12Z)) (SMP0079798); Cardiolipin Biosynthesis CL(20:4(5Z,8Z,11Z,14Z)/16:1(9Z)/20:4(5Z,8Z,11Z,14Z)/20:4(5Z,8Z,11Z,14Z)) (SMP0079799); Cardiolipin Biosynthesis CL(20:4(5Z,8Z,11Z,14Z)/16:1(9Z)/20:4(5Z,8Z,11Z,14Z)/22:5(4Z,7Z,10Z,13Z,16Z)) (SMP0079800); Cardiolipin Biosynthesis CL(20:4(5Z,8Z,11Z,14Z)/16:1(9Z)/20:4(5Z,8Z,11Z,14Z)/22:5(7Z,10Z,13Z,16Z,19Z)) (SMP0079801); Cardiolipin Biosynthesis CL(20:4(5Z,8Z,11Z,14Z)/16:1(9Z)/20:4(5Z,8Z,11Z,14Z)/22:6(4Z,7Z,10Z,13Z,16Z,19Z)) (SMP0079802); Cardiolipin Biosynthesis CL(20:4(5Z,8Z,11Z,14Z)/16:1(9Z)/22:5(4Z,7Z,10Z,13Z,16Z)/16:1(9Z)) (SMP0079803); Cardiolipin Biosynthesis CL(20:4(5Z,8Z,11Z,14Z)/16:1(9Z)/22:5(4Z,7Z,10Z,13Z,16Z)/20:4(5Z,8Z,11Z,14Z)) (SMP0079804); Cardiolipin Biosynthesis CL(20:4(5Z,8Z,11Z,14Z)/16:1(9Z)/22:5(4Z,7Z,10Z,13Z,16Z)/22:5(4Z,7Z,10Z,13Z,16Z)) (SMP0079805); Cardiolipin Biosynthesis CL(20:4(5Z,8Z,11Z,14Z)/16:1(9Z)/22:5(4Z,7Z,10Z,13Z,16Z)/22:5(7Z,10Z,13Z,16Z,19Z)) (SMP0079806); Cardiolipin Biosynthesis CL(20:4(5Z,8Z,11Z,14Z)/16:1(9Z)/22:5(7Z,10Z,13Z,16Z,19Z)/16:1(9Z)) (SMP0079807); Cardiolipin Biosynthesis CL(20:4(5Z,8Z,11Z,14Z)/16:1(9Z)/22:5(7Z,10Z,13Z,16Z,19Z)/20:4(5Z,8Z,11Z,14Z)) (SMP0079808); Cardiolipin Biosynthesis CL(20:4(5Z,8Z,11Z,14Z)/16:1(9Z)/22:5(7Z,10Z,13Z,16Z,19Z)/22:5(4Z,7Z,10Z,13Z,16Z)) (SMP0079809); Cardiolipin Biosynthesis CL(20:4(5Z,8Z,11Z,14Z)/16:1(9Z)/22:5(7Z,10Z,13Z,16Z,19Z)/22:5(7Z,10Z,13Z,16Z,19Z)) (SMP0079810); Cardiolipin Biosynthesis CL(20:4(5Z,8Z,11Z,14Z)/16:1(9Z)/22:6(4Z,7Z,10Z,13Z,16Z,19Z)/16:1(9Z)) (SMP0079811); Cardiolipin Biosynthesis CL(20:4(5Z,8Z,11Z,14Z)/16:1(9Z)/22:6(4Z,7Z,10Z,13Z,16Z,19Z)/20:4(5Z,8Z,11Z,14Z)) (SMP0079812); Cardiolipin Biosynthesis CL(20:4(5Z,8Z,11Z,14Z)/16:1(9Z)/22:6(4Z,7Z,10Z,13Z,16Z,19Z)/22:6(4Z,7Z,10Z,13Z,16Z,19Z)) (SMP0079813); Cardiolipin Biosynthesis CL(20:4(5Z,8Z,11Z,14Z)/18:0/20:4(5Z,8Z,11Z,14Z)/16:1(9Z)) (SMP0079814); Cardiolipin Biosynthesis CL(20:4(5Z,8Z,11Z,14Z)/18:0/20:4(5Z,8Z,11Z,14Z)/18:0) (SMP0079815); Cardiolipin Biosynthesis CL(20:4(5Z,8Z,11Z,14Z)/18:0/20:4(5Z,8Z,11Z,14Z)/18:1(11Z)) (SMP0079816); Cardiolipin Biosynthesis CL(20:4(5Z,8Z,11Z,14Z)/18:0/20:4(5Z,8Z,11Z,14Z)/18:1(9Z)) (SMP0079817); Cardiolipin Biosynthesis CL(20:4(5Z,8Z,11Z,14Z)/18:0/20:4(5Z,8Z,11Z,14Z)/18:2(9Z,12Z)) (SMP0079818); Cardiolipin Biosynthesis CL(20:4(5Z,8Z,11Z,14Z)/18:0/20:4(5Z,8Z,11Z,14Z)/20:4(5Z,8Z,11Z,14Z)) (SMP0079819); Cardiolipin Biosynthesis CL(20:4(5Z,8Z,11Z,14Z)/18:0/20:4(5Z,8Z,11Z,14Z)/22:5(4Z,7Z,10Z,13Z,16Z)) (SMP0079820); Cardiolipin Biosynthesis CL(20:4(5Z,8Z,11Z,14Z)/18:0/20:4(5Z,8Z,11Z,14Z)/22:5(7Z,10Z,13Z,16Z,19Z)) (SMP0079821); Cardiolipin Biosynthesis CL(20:4(5Z,8Z,11Z,14Z)/18:0/20:4(5Z,8Z,11Z,14Z)/22:6(4Z,7Z,10Z,13Z,16Z,19Z)) (SMP0079822); Cardiolipin Biosynthesis CL(20:4(5Z,8Z,11Z,14Z)/18:0/22:5(4Z,7Z,10Z,13Z,16Z)/18:0) (SMP0079823); Cardiolipin Biosynthesis CL(20:4(5Z,8Z,11Z,14Z)/18:0/22:5(4Z,7Z,10Z,13Z,16Z)/20:4(5Z,8Z,11Z,14Z)) (SMP0079824); Cardiolipin Biosynthesis CL(20:4(5Z,8Z,11Z,14Z)/18:0/22:5(4Z,7Z,10Z,13Z,16Z)/22:5(4Z,7Z,10Z,13Z,16Z)) (SMP0079825); Cardiolipin Biosynthesis CL(20:4(5Z,8Z,11Z,14Z)/18:0/22:5(4Z,7Z,10Z,13Z,16Z)/22:5(7Z,10Z,13Z,16Z,19Z)) (SMP0079826); Cardiolipin Biosynthesis CL(20:4(5Z,8Z,11Z,14Z)/18:0/22:5(7Z,10Z,13Z,16Z,19Z)/18:0) (SMP0079827); Cardiolipin Biosynthesis CL(20:4(5Z,8Z,11Z,14Z)/18:0/22:5(7Z,10Z,13Z,16Z,19Z)/20:4(5Z,8Z,11Z,14Z)) (SMP0079828); Cardiolipin Biosynthesis CL(20:4(5Z,8Z,11Z,14Z)/18:0/22:5(7Z,10Z,13Z,16Z,19Z)/22:5(4Z,7Z,10Z,13Z,16Z)) (SMP0079829); Cardiolipin Biosynthesis CL(20:4(5Z,8Z,11Z,14Z)/18:0/22:5(7Z,10Z,13Z,16Z,19Z)/22:5(7Z,10Z,13Z,16Z,19Z)) (SMP0079830); Cardiolipin Biosynthesis CL(20:4(5Z,8Z,11Z,14Z)/18:0/22:6(4Z,7Z,10Z,13Z,16Z,19Z)/18:0) (SMP0079831); Cardiolipin Biosynthesis CL(20:4(5Z,8Z,11Z,14Z)/18:0/22:6(4Z,7Z,10Z,13Z,16Z,19Z)/20:4(5Z,8Z,11Z,14Z)) (SMP0079832); Cardiolipin Biosynthesis CL(20:4(5Z,8Z,11Z,14Z)/18:0/22:6(4Z,7Z,10Z,13Z,16Z,19Z)/22:6(4Z,7Z,10Z,13Z,16Z,19Z)) (SMP0079833); Cardiolipin Biosynthesis CL(20:4(5Z,8Z,11Z,14Z)/18:1(11Z)/20:4(5Z,8Z,11Z,14Z)/18:1(11Z)) (SMP0079834); Cardiolipin Biosynthesis CL(20:4(5Z,8Z,11Z,14Z)/18:1(11Z)/20:4(5Z,8Z,11Z,14Z)/18:1(9Z)) (SMP0079835); Cardiolipin Biosynthesis CL(20:4(5Z,8Z,11Z,14Z)/18:1(11Z)/20:4(5Z,8Z,11Z,14Z)/18:2(9Z,12Z)) (SMP0079836); Cardiolipin Biosynthesis CL(20:4(5Z,8Z,11Z,14Z)/18:1(11Z)/20:4(5Z,8Z,11Z,14Z)/20:4(5Z,8Z,11Z,14Z)) (SMP0079837); Cardiolipin Biosynthesis CL(20:4(5Z,8Z,11Z,14Z)/18:1(11Z)/20:4(5Z,8Z,11Z,14Z)/22:5(4Z,7Z,10Z,13Z,16Z)) (SMP0079838); Cardiolipin Biosynthesis CL(20:4(5Z,8Z,11Z,14Z)/18:1(11Z)/20:4(5Z,8Z,11Z,14Z)/22:5(7Z,10Z,13Z,16Z,19Z)) (SMP0079839); Cardiolipin Biosynthesis CL(20:4(5Z,8Z,11Z,14Z)/18:1(11Z)/20:4(5Z,8Z,11Z,14Z)/22:6(4Z,7Z,10Z,13Z,16Z,19Z)) (SMP0079840); Cardiolipin Biosynthesis CL(20:4(5Z,8Z,11Z,14Z)/18:1(11Z)/22:5(4Z,7Z,10Z,13Z,16Z)/18:1(11Z)) (SMP0079841); Cardiolipin Biosynthesis CL(20:4(5Z,8Z,11Z,14Z)/18:1(11Z)/22:5(4Z,7Z,10Z,13Z,16Z)/18:1(9Z)) (SMP0079842); Cardiolipin Biosynthesis CL(20:4(5Z,8Z,11Z,14Z)/18:1(11Z)/22:5(4Z,7Z,10Z,13Z,16Z)/20:4(5Z,8Z,11Z,14Z)) (SMP0079843); Cardiolipin Biosynthesis CL(20:4(5Z,8Z,11Z,14Z)/18:1(11Z)/22:5(4Z,7Z,10Z,13Z,16Z)/22:5(4Z,7Z,10Z,13Z,16Z)) (SMP0079844); Cardiolipin Biosynthesis CL(20:4(5Z,8Z,11Z,14Z)/18:1(11Z)/22:5(4Z,7Z,10Z,13Z,16Z)/22:5(7Z,10Z,13Z,16Z,19Z)) (SMP0079845); Cardiolipin Biosynthesis CL(20:4(5Z,8Z,11Z,14Z)/18:1(11Z)/22:5(7Z,10Z,13Z,16Z,19Z)/18:1(11Z)) (SMP0079846); Cardiolipin Biosynthesis CL(20:4(5Z,8Z,11Z,14Z)/18:1(11Z)/22:5(7Z,10Z,13Z,16Z,19Z)/18:1(9Z)) (SMP0079847); Cardiolipin Biosynthesis CL(20:4(5Z,8Z,11Z,14Z)/18:1(11Z)/22:5(7Z,10Z,13Z,16Z,19Z)/20:4(5Z,8Z,11Z,14Z)) (SMP0079848); Cardiolipin Biosynthesis CL(20:4(5Z,8Z,11Z,14Z)/18:1(11Z)/22:5(7Z,10Z,13Z,16Z,19Z)/22:5(4Z,7Z,10Z,13Z,16Z)) (SMP0079849); Cardiolipin Biosynthesis CL(20:4(5Z,8Z,11Z,14Z)/18:1(11Z)/22:5(7Z,10Z,13Z,16Z,19Z)/22:5(7Z,10Z,13Z,16Z,19Z)) (SMP0079850); Cardiolipin Biosynthesis CL(20:4(5Z,8Z,11Z,14Z)/18:1(11Z)/22:6(4Z,7Z,10Z,13Z,16Z,19Z)/18:1(11Z)) (SMP0079851); Cardiolipin Biosynthesis CL(20:4(5Z,8Z,11Z,14Z)/18:1(11Z)/22:6(4Z,7Z,10Z,13Z,16Z,19Z)/18:1(9Z)) (SMP0079852); Cardiolipin Biosynthesis CL(20:4(5Z,8Z,11Z,14Z)/18:1(11Z)/22:6(4Z,7Z,10Z,13Z,16Z,19Z)/20:4(5Z,8Z,11Z,14Z)) (SMP0079853); Cardiolipin Biosynthesis CL(20:4(5Z,8Z,11Z,14Z)/18:1(11Z)/22:6(4Z,7Z,10Z,13Z,16Z,19Z)/22:6(4Z,7Z,10Z,13Z,16Z,19Z)) (SMP0079854); Cardiolipin Biosynthesis CL(20:4(5Z,8Z,11Z,14Z)/18:1(9Z)/20:4(5Z,8Z,11Z,14Z)/18:1(9Z)) (SMP0079855); Cardiolipin Biosynthesis CL(20:4(5Z,8Z,11Z,14Z)/18:1(9Z)/20:4(5Z,8Z,11Z,14Z)/18:2(9Z,12Z)) (SMP0079856); Cardiolipin Biosynthesis CL(20:4(5Z,8Z,11Z,14Z)/18:1(9Z)/20:4(5Z,8Z,11Z,14Z)/20:4(5Z,8Z,11Z,14Z)) (SMP0079857); Cardiolipin Biosynthesis CL(20:4(5Z,8Z,11Z,14Z)/18:1(9Z)/20:4(5Z,8Z,11Z,14Z)/22:5(4Z,7Z,10Z,13Z,16Z)) (SMP0079858); Cardiolipin Biosynthesis CL(20:4(5Z,8Z,11Z,14Z)/18:1(9Z)/20:4(5Z,8Z,11Z,14Z)/22:5(7Z,10Z,13Z,16Z,19Z)) (SMP0079859); Cardiolipin Biosynthesis CL(20:4(5Z,8Z,11Z,14Z)/18:1(9Z)/20:4(5Z,8Z,11Z,14Z)/22:6(4Z,7Z,10Z,13Z,16Z,19Z)) (SMP0079860); Cardiolipin Biosynthesis CL(20:4(5Z,8Z,11Z,14Z)/18:1(9Z)/22:5(4Z,7Z,10Z,13Z,16Z)/18:1(11Z)) (SMP0079861); Cardiolipin Biosynthesis CL(20:4(5Z,8Z,11Z,14Z)/18:1(9Z)/22:5(4Z,7Z,10Z,13Z,16Z)/18:1(9Z)) (SMP0079862); Cardiolipin Biosynthesis CL(20:4(5Z,8Z,11Z,14Z)/18:1(9Z)/22:5(4Z,7Z,10Z,13Z,16Z)/20:4(5Z,8Z,11Z,14Z)) (SMP0079863); Cardiolipin Biosynthesis CL(20:4(5Z,8Z,11Z,14Z)/18:1(9Z)/22:5(4Z,7Z,10Z,13Z,16Z)/22:5(4Z,7Z,10Z,13Z,16Z)) (SMP0079864); Cardiolipin Biosynthesis CL(20:4(5Z,8Z,11Z,14Z)/18:1(9Z)/22:5(4Z,7Z,10Z,13Z,16Z)/22:5(7Z,10Z,13Z,16Z,19Z)) (SMP0079865); Cardiolipin Biosynthesis CL(20:4(5Z,8Z,11Z,14Z)/18:1(9Z)/22:5(7Z,10Z,13Z,16Z,19Z)/18:1(11Z)) (SMP0079866); Cardiolipin Biosynthesis CL(20:4(5Z,8Z,11Z,14Z)/18:1(9Z)/22:5(7Z,10Z,13Z,16Z,19Z)/18:1(9Z)) (SMP0079867); Cardiolipin Biosynthesis CL(20:4(5Z,8Z,11Z,14Z)/18:1(9Z)/22:5(7Z,10Z,13Z,16Z,19Z)/20:4(5Z,8Z,11Z,14Z)) (SMP0079868); Cardiolipin Biosynthesis CL(20:4(5Z,8Z,11Z,14Z)/18:1(9Z)/22:5(7Z,10Z,13Z,16Z,19Z)/22:5(4Z,7Z,10Z,13Z,16Z)) (SMP0079869); Cardiolipin Biosynthesis CL(20:4(5Z,8Z,11Z,14Z)/18:1(9Z)/22:5(7Z,10Z,13Z,16Z,19Z)/22:5(7Z,10Z,13Z,16Z,19Z)) (SMP0079870); Cardiolipin Biosynthesis CL(20:4(5Z,8Z,11Z,14Z)/18:1(9Z)/22:6(4Z,7Z,10Z,13Z,16Z,19Z)/18:1(11Z)) (SMP0079871)

Protein: Dihydroxyacetone phosphate acyltransferase (gene GNPAT, UniProt A4IF87, BMDBP00212) (part 12 of 47)